estradiol-3,4-quinone
Rattus norvegicus, Comparative Toxicogenomics Database, MeSH C500988

Estradiol-3,4-quinone results in increased mutagenesis of gene:
- Hras (PMID 17261777)
